acetate kinase (Acetate kinase, ackA, UniProt P0A6A3)

Organism: Escherichia coli K-12
Cofactors: Magnesium
EC: 2.7.2.1

Function
Involved in kinase activity. Involved in the activation of acetate to acetyl CoA and the secretion of acetate. During anaerobic growth of the organism, this enzyme is also involved in the synthesis of most of the ATP formed catabolically.

Reactions catalysed
Acetylphosphate + Adenosine diphosphate => Adenosine triphosphate + Acetic acid